Organism: Homo sapiens
Source: PhosphoSitePlus kinase-substrate dataset
Notation: residue and position, then seven residues on each side, with modifiable residues in lower case

Substrates (1):
- TP53 (tumor protein p53): S15 PsVEPPLsQEtFsDL in P53_TAD (in vivo and in vitro)

Kinase: TP53RK (TP53 regulating kinase)
